MNXR158580: Carnitine O-Palmitoyltransferase

Reaction: (R)-carnitine + (11Z)-docosenoyl-CoA(4-) = CoA + Docosenoylcarnitine(11)
Mass and charge balanced.
Compounds:
- (R)-carnitine (MNXM1105737; chebi:16347), C7H15NO3, charge 0, SMILES C[N+](C)(C)C[C@H](O)CC(=O)[O-]
- (11Z)-docosenoyl-CoA(4-) (MNXM744510; chebi:232625), C43H72N7O17P3S, charge -4, SMILES CCCCCCCCCC/C=C\CCCCCCCCCC(=O)SCCNC(=O)CCNC(=O)[C@H](O)C(C)(C)COP(=O)([O-])OP(=O)([O-])OC[C@H]1O[C@@H](N2C=NC3=C2N=CN=C3N)[C@H](O)[C@@H]1OP(=O)([O-])[O-]
- CoA (MNXM727276; chebi:57287), C21H32N7O16P3S, charge -4, SMILES CC(C)(COP(=O)([O-])OP(=O)([O-])OC[C@H]1O[C@@H](N2C=NC3=C2N=CN=C3N)[C@H](O)[C@@H]1OP(=O)([O-])[O-])[C@@H](O)C(=O)NCCC(=O)NCCS
- Docosenoylcarnitine(11) (MNXM744575; biggM:M01726), C29H55NO4, charge 0, SMILES CCCCCCCCCC/C=C\CCCCCCCCCC(=O)OC(CC(=O)[O-])C[N+](C)(C)C

The same reaction in each source database:
- BiGG HMR_2708 (Carnitine O-Palmitoyltransferase): Coenzyme A + Docosenoylcarnitine(11) = L-Carnitine + 11Z-Docosenoyl Coenzyme A
- BiGG HMR_2710 (Carnitine O-Acetyltransferase): Coenzyme A + Docosenoylcarnitine(11) = L-Carnitine + 11Z-Docosenoyl Coenzyme A
